vanillin
Mus musculus, Comparative Toxicogenomics Database, MeSH C100058

Vanillin results in increased activity of protein:
- Trpv3 (PMID 16617338)

Interactions in context:
- vanillin inhibits the reaction [potassium bromate results in increased activity of CAT protein] (PMID 26296324)
- vanillin inhibits the reaction [potassium bromate results in increased expression of IL1B mRNA] (PMID 26296324)
- vanillin inhibits the reaction [potassium bromate results in increased expression of IL6 mRNA] (PMID 26296324)
- vanillin inhibits the reaction [potassium bromate results in increased expression of MT1 mRNA] (PMID 27074584)
- vanillin inhibits the reaction [potassium bromate results in increased expression of MT2 mRNA] (PMID 27074584)
- vanillin inhibits the reaction [Lipopolysaccharides results in increased expression of PTGS2 mRNA] (PMID 17465205)
- vanillin inhibits the reaction [potassium bromate results in increased expression of PTGS2 mRNA] (PMID 26296324)
- vanillin inhibits the reaction [potassium bromate results in increased expression of TNF mRNA] (PMID 26296324)

Effects on cell and tissue processes:
- vanillin results in decreased cellular metabolic process, in Neural Stem Cells (PMID 30808901)
- vanillin inhibits the reaction [potassium bromate affects creatinine metabolic process], in Plasma (PMID 27074584)
- vanillin inhibits the reaction [potassium bromate affects creatinine metabolic process], in Urine (PMID 27074584)
- vanillin inhibits the reaction [potassium bromate results in increased glutathione metabolic process], in Liver (PMID 26296324)
- vanillin inhibits the reaction [[potassium bromate results in increased glutathione metabolic process] which results in decreased abundance of Glutathione], in Liver (PMID 26296324)
- vanillin inhibits the reaction [potassium bromate results in increased glutathione peroxidase activity], in Kidney (PMID 27074584)
- vanillin inhibits the reaction [potassium bromate results in increased hydrogen peroxide biosynthetic process], in Kidney (PMID 27074584)
- vanillin inhibits the reaction [potassium bromate results in decreased lactate dehydrogenase activity], in Kidney (PMID 27074584)
- vanillin inhibits the reaction [potassium bromate results in increased lactate dehydrogenase activity], in Plasma (PMID 27074584)
- vanillin inhibits the reaction [potassium bromate results in increased leukocyte chemotaxis involved in inflammatory response], in Liver (PMID 26296324)
- vanillin inhibits the reaction [potassium bromate results in increased lipid catabolic process], in Kidney (PMID 27074584)
- vanillin inhibits the reaction [potassium bromate results in increased lipid oxidation], in Liver (PMID 26296324)
- vanillin inhibits the reaction [[potassium bromate results in increased lipid oxidation] which results in increased abundance of Malondialdehyde], in Liver (PMID 26296324)
- vanillin inhibits the reaction [potassium bromate results in increased positive regulation of glutathione peroxidase activity], in Liver (PMID 26296324)
- vanillin inhibits the reaction [potassium bromate results in increased positive regulation of superoxide dismutase activity], in Liver (PMID 26296324)
- vanillin inhibits the reaction [potassium bromate results in increased protein oxidation], in Liver (PMID 26296324)
- vanillin inhibits the reaction [potassium bromate results in increased protein oxidation], in Kidney (PMID 27074584)
- vanillin inhibits the reaction [potassium bromate results in increased superoxide anion generation], in Kidney (PMID 27074584)
- vanillin inhibits the reaction [potassium bromate affects urate metabolic process], in Urine (PMID 27074584)
- vanillin inhibits the reaction [potassium bromate affects urate metabolic process], in Plasma (PMID 27074584)
